Pathway figure: Different subcellular sources of MHC-I molecules for cross-presentation
Paper: Regulation of the Cell Biology of Antigen Cross Presentation. J. Magarian Blander. Annu Rev Immunol. 2018 Apr 26;36:717-753. PMC6430635, F4
Possible Homo sapiens genes, matched automatically to the figure's text: RAB11A, SCAMP3, CD74

Caption: The different subcellular sources of MHC-I molecules for cross-presentation. Published evidence supports the use of four distinct sources of MHC-I for cross-presentation by dendritic cells (DCs): () the endoplasmic reticulum (ER), () the trans-Golgi network (TGN), () the plasma membrane, and () the endosomal recycling compartment (ERC). () Direct trafficking of MHC-I molecules from the ER to endolysosomal compartments has been reported in bone marrow–derived DCs mediated by the chaperone CD74, which associates with MHC-I molecules and chaperones them to late endosomal compartments marked by LAMP-1. This compartment may contain endocytosed antigen delivered from the plasma membrane. Deficiency in CD74 impairs cross-presentation, suggesting that in this case ER-delivered MHC-I and not plasma membrane MHC-I is loaded within the late endosomal/lysosomal compartment, from which they may traffic directly to the plasma membrane for recognition by CD8 T cells. () The secretory pathway of newly synthesized MHC-I molecules (see ) is diverted by MARCH9-mediated ubiquitination of MHC-I in the TGN and their diversion via SCAMP3+ vesicles to multivesicular bodies (MVBs) (perhaps for degradation) or syntaxin-6+ vesicles to late endosomes (perhaps for loading with antigen delivered from the sorting endosome). () A tyrosine residue at position 320 (Y320) within the MHC-I cytoplasmic domain is critical for delivery of MHC-I to endosomal cross-presentation compartments, where peptide loading presumably takes place. Y320 might traffic MHC-I from the Golgi compartment to late endosomes, similar to its role in trafficking MHC-I from the plasma membrane to late endosomes, perhaps during clathrin-independent endocytosis. The ER, TGN, and plasma membrane sources of MHC-I are presumably used preferably for the cross-presentation of endocytic antigen, but this remains to be formally tested. () During phagocytosis, plasma membrane MHC-I might become internalized as phagosomes form, but when cargo such as a bacterium carries TLR ligands, additional numbers of MHC-I are recruited from the MHC-I-rich ERC under control of TLR-MyD88-IKK2 signaling (designated in blue letters). This mobilization serves to augment cross-presentation by increasing the number of ERC-resident MHC-I molecules available for loading with bacterial peptides. It is assumed that loading takes place in the phagosome followed by export of peptide-MHC-I complexes to the plasma membrane.
